Pathway figure: Sirtuin-mediated protein deacetylation requries NAD+
Paper: Sirtuins and Their Relevance to the Kidney. Chuan-Ming Hao, et al. J Am Soc Nephrol. ;21(10):1620-1627. PMC4527176, F1

Caption: Sirtuin-mediated protein deacetylation requries NAD+. Overview of the sirtuin deacetylation reaction and the NAD+ salvage pathway. Sirtuins deacetylate their target proteins at specific lysine residues. This reaction is dependent on the availability of NAD+, which serves as a cosubstrate, thereby integrating cellular energy and redox state with multiple signaling and survival pathways. The reaction results in the formation of a deacetylated protein, NAM, and 2′-O-acetyl-ADP-ribose, and is inhibited by NAM. The salvage pathway (red arrows) is used to regenerate NAD+ from NAM. NAMPT, the rate-limiting enzyme in this pathway, converts NAM to NMN, followed by conversion of NMN to NAD+ by NMNAT.
